jasmomic acid 12-hydroxylase
Rhea reaction RHEA:49984

Enzyme classification: EC 1.14.13.228, jasmomic acid 12-hydroxylase
Equation: jasmonate + NADPH + O2 + H(+) = (1R,2R)-12-hydroxyjasmonate + NADP(+) + H2O
Participants:
- jasmonate [jasmonate(1−)]: CHEBI:58431; formula C12H17O3, charge -1; SMILES CC/C=C\C[C@H]1C(=O)CC[C@@H]1CC(=O)[O-]
- NADPH [NADPH(4−)]: CHEBI:57783; formula C21H26N7O17P3, charge -4; SMILES NC(=O)C1=CN([C@@H]2O[C@H](COP(=O)([O-])OP(=O)([O-])OC[C@H]3O[C@@H](n4cnc5c(N)ncnc54)[C@H](OP(=O)([O-])[O-])[C@@H]3O)[C@@H](O)[C@H]2O)C=CC1
- O2 [dioxygen]: CHEBI:15379; formula O2, charge 0; SMILES O=O
- H(+) [hydron]: CHEBI:15378; formula H, charge 1; SMILES [H+]
- (1R,2R)-12-hydroxyjasmonate [12-hydroxyjasmonate]: CHEBI:132022; formula C12H17O4, charge -1; SMILES O=C([O-])C[C@H]1CCC(=O)[C@@H]1C/C=C\CCO
- NADP(+) [NADP(3−)]: CHEBI:58349; formula C21H25N7O17P3, charge -3; SMILES NC(=O)c1ccc[n+]([C@@H]2O[C@H](COP(=O)([O-])OP(=O)([O-])OC[C@H]3O[C@@H](n4cnc5c(N)ncnc54)[C@H](OP(=O)([O-])[O-])[C@@H]3O)[C@@H](O)[C@H]2O)c1
- H2O [water]: CHEBI:15377; formula H2O, charge 0; SMILES O
Reaction SMILES (left to right): CC/C=C\C[C@H]1C(=O)CC[C@@H]1CC(=O)[O-].NC(=O)C1=CN([C@@H]2O[C@H](COP(=O)([O-])OP(=O)([O-])OC[C@H]3O[C@@H](N4C=NC5=C4N=CN=C5N)[C@H](OP(=O)([O-])[O-])[C@@H]3O)[C@@H](O)[C@H]2O)C=CC1.O=O.[H+]>>O=C([O-])C[C@H]1CCC(=O)[C@@H]1C/C=C\CCO.NC(=O)C1=CC=C[N+]([C@@H]2O[C@H](COP(=O)([O-])OP(=O)([O-])OC[C@H]3O[C@@H](N4C=NC5=C4N=CN=C5N)[C@H](OP(=O)([O-])[O-])[C@@H]3O)[C@@H](O)[C@H]2O)=C1.[H]O[H]
Status: approved, chemically balanced.
Cross-references: MetaCyc RXN-10450; KEGG R11446

Enzymes curated in Swiss-Prot (1 proteins, 1 organisms):
- Pyricularia oryzae (strain 70-15 / ATCC MYA-4617 / FGSC 8958) (Rice blast fungus) (Magnaporthe oryzae): ABM, Jasmonate monooxygenase ABM (P0CU79; physiological direction left-to-right; experimental; PMID:26258762)

Literature: PMID:26258762
